A lipid-related gene of Homo sapiens (LIPID MAPS Proteome Database).

EC Number: 1.1.1.n11
Summary: The protein encoded by this gene belongs to the aldo/keto reductase (AKR) superfamily and AKR7 family, which are involved in the detoxification of aldehydes and ketones. The AKR7 family consists of 3 genes that are present in a cluster on the p arm of chromosome 1. This protein, thought to be localized in the golgi, catalyzes the NADPH-dependent reduction of succinic semialdehyde to the endogenous neuromodulator, gamma-hydroxybutyrate. It may also function as a detoxication enzyme in the reduction of aflatoxin B1 and 2-carboxybenzaldehyde. [provided by RefSeq, Oct 2011]
Biophysicochemical Properties: Kinetic parameters: KM=20 uM for succinic semialdehyde ; KM=17 uM for 2-carboxybenzaldehyde ; KM=8 uM for 9,10-phenanthrenequinone ; KM=102 uM for 1,2-naphthoquinone ;
Catalytic Activity: 4-hydroxybutanoate + NADP(+) = succinate semialdehyde + NADPH.
Function: Catalyzes the NADPH-dependent reduction of succinic semialdehyde to gamma-hydroxybutyrate. May have an important role in producing the neuromodulator gamma-hydroxybutyrate (GHB). Has broad substrate specificity. Has NADPH-dependent aldehyde reductase activity towards 2-carboxybenzaldehyde, 2- nitrobenzaldehyde and pyridine-2-aldehyde (in vitro). Can reduce 1,2-naphthoquinone and 9,10-phenanthrenequinone (in vitro). Can reduce the dialdehyde protein-binding form of aflatoxin B1 (AFB1) to the non-binding AFB1 dialcohol. May be involved in protection of liver against the toxic and carcinogenic effects of AFB1, a potent hepatocarcinogen. {ECO
Similarity: Belongs to the aldo/keto reductase family. Aldo/keto reductase 2 subfamily.
Subcellular Location: Golgi apparatus . Cytoplasm .
Subunit: Homodimer. {ECO
Tissue Specificity: Detected in brain, liver, small intestine and testis, and at lower levels in heart, prostate, skeletal muscle and spleen. Detected in kidney proximal and distal tubules, endothelial cells lining the Bowman's capsules and some cysts. Detected at low levels in lung and pancreas (at protein level). Widely expressed. {ECO
KEGG pathways: Metabolism of xenobiotics by cytochrome P450
Reactome pathways: Aflatoxin activation and detoxification
GO function: alditol:NADP+ 1-oxidoreductase activity (TAS); electron carrier activity (TAS); phenanthrene-9,10-epoxide hydrolase activity (IDA)
GO process: carbohydrate metabolic process (TAS); cellular aldehyde metabolic process (TAS); daunorubicin metabolic process (IMP); doxorubicin metabolic process (IMP)
GO component: Golgi apparatus (IEA); extracellular vesicular exosome (IDA)
Domains: Aldo/keto reductase; NADP-dependent oxidoreductase domain

The entry described above is AKR7A2, aldo-keto reductase family 7, member A2 (aflatoxin aldehyde reductase) (Homo sapiens).